Caption: A schematic diagram of the effect of PEITC on human OS cells. PEITC induced G2/M cell cycle arrest, altered iron metabolism, activated the MAPK signaling pathway, and triggered ferroptosis, autophagy, and apoptosis in human OS cells through GSH depletion and ROS generation.
Paper: β-Phenethyl Isothiocyanate Induces Cell Death in Human Osteosarcoma through Altering Iron Metabolism, Disturbing the Redox Balance, and Activating the MAPK Signaling Pathway. Huanhuan Lv, et al. Oxid Med Cell Longev. 2020;2020:5021983. PMC7160723, F11
Pathway figure: Schematic diagram of the effect of PEITC on human OS cells
